NARG2: innate immunity interactions
Curated in InnateDB. Organism: Homo sapiens.

- NARG2 interacts with BPIFA1 (physical association). anti tag coimmunoprecipitation, epithelial cell, embryonic kidney cell line, PMID 26186194